Candidate Mus musculus genes, from OCR of the figure and alias matching: Nf1, ras, Mtor

Caption: The phosphorylation of selected factors downstream of RAS was quantified in SNF94.3 (top) and SNF96.2 (bottom) following treatment with putative inhibitors of targets downstream using an antibody array. The node size and font size denoting a given factor in a simplified schematic of the PI3K/MEK/mTOR axis are directly proportional to the measured relative fluorescent signal, which is proportional to the amount of phosphorylation for a given target. Due to differences in antibody affinities, relative phosphorylation signal differences can only be remarked upon in contrasting the same target between treatment conditions. The specific treatment (or DMSO control) associated with each schematic is listed on the bottom, and inhibitor lines point to the primary factor targeted. The color of each box represents the statistical significance for each given factor, suggesting that the phosphorylation levels are significantly different between the two cell lines. The associated p-values are provided on the color bar. Broadly, red indicates very strong significance (p < 0.00001), purple indicates significance (p < 0.002), cyan indicates borderline significance (p < 0.004), and white indicates low confidence in significance (p > 0.05).
Paper: Neurofibromin level directs RAS pathway signaling and mediates sensitivity to targeted agents in malignant peripheral nerve sheath tumors. Elliot John Kahen, et al. Oncotarget. 2018 Apr 27;9(32):22571-22585. PMC5978249, F4
Pathway figure: Neurofibromin level directs RAS pathway signaling and mediates sensitivity to targeted agents in malignant peripheral nerve sheath tumors
